MAL63 (SGD:S000029659)
Organism: Saccharomyces cerevisiae S288C
Type: Gene Ontology causal activity model

Annotated activities:
- MAL63 acts in regulation of DNA-templated transcription [PMID 3058330]
- MAL63 has sequence-specific DNA binding [PMID 19111667]